A compound

Properties:
Formula: C4H7NO2
Exact mass: 101.0477
Mol weight: 101.10

Reactions:
Canavanine <=> this compound + N-Hydroxyguanidine (R13112, EC 4.4.1.43)
this compound <=> (2E)-2-Aminobut-2-enoate (R13113, EC 4.4.1.43)

The compound described above: Vinylglycine
KEGG compound C22624

Cross-references:
PubChem: 497619983
